A biochemical reaction

Equation
UDP-glucose + Flavonol 3-O-beta-D-glucosyl-(1->2)-beta-D-glucoside <=> UDP + Flavonol 3-O-beta-D-glucosyl-(1->2)-beta-D-glucosyl-(1->2)-beta-D-glucoside

Compounds
* UDP (C00015, C9H14N2O12P2)
* UDP-glucose (C00029, C15H24N2O17P2)
* Flavonol 3-O-beta-D-glucosyl-(1->2)-beta-D-glucoside (C15581, C27H30O13)
* Flavonol 3-O-beta-D-glucosyl-(1->2)-beta-D-glucosyl-(1->2)-beta-D-glucoside (C15582, C33H40O18)

Substrate-product pairs
* UDP / UDP-glucose (RC00005)
* Flavonol 3-O-beta-D-glucosyl-(1->2)-beta-D-glucoside / Flavonol 3-O-beta-D-glucosyl-(1->2)-beta-D-glucosyl-(1->2)-beta-D-glucoside (RC00049)

Name of this reaction: UDP-glucose:flavonol-3-O-beta-D-glucosyl-(1->2)-beta-D-glucoside 2'''-O-beta-D-glucosyltransferase
KEGG reaction R07340

Enzymes
* flavonol-3-O-glycoside glucosyltransferase (EC 2.4.1.240)

Cross-references
* RHEA: 23547
